MNXR150369: 3'-phosphoadenylyl-sulfate:4-methylthiobutyl-desulfoglucosinolate sulfotransferase

Reaction: adenosine 3',5'-bisphosphate + Glucoerucin = 3'-phosphoadenylyl sulfate + 4-Methylthiobutyl-desulfoglucosinolate
Mass and charge balanced.
Compounds:
- adenosine 3',5'-bisphosphate (MNXM1103458; chebi:58343), C10H11N5O10P2, charge -4, SMILES NC1=NC=NC2=C1N=CN2[C@@H]1O[C@H](COP(=O)([O-])[O-])[C@@H](OP(=O)([O-])[O-])[C@H]1O
- Glucoerucin (MNXM1371281; keggC:C08409), C12H23NO9S3, charge 0, SMILES CSCCCCC(=NOS(=O)(=O)O)S[C@@H]1O[C@H](CO)[C@@H](O)[C@H](O)[C@H]1O
- 3'-phosphoadenylyl sulfate (MNXM1104555; chebi:58339), C10H11N5O13P2S, charge -4, SMILES NC1=NC=NC2=C1N=CN2[C@@H]1O[C@H](COP(=O)([O-])OS(=O)(=O)[O-])[C@@H](OP(=O)([O-])[O-])[C@H]1O
- 4-Methylthiobutyl-desulfoglucosinolate (MNXM1372021; keggC:C17248), C12H23NO6S2, charge 0, SMILES CSCCCC/C(=N/O)S[C@@H]1O[C@H](CO)[C@@H](O)[C@H](O)[C@H]1O
EC numbers: 2.8.2.-

The same reaction in each source database:
- KEGG R08671 (3'-phosphoadenylyl-sulfate:4-methylthiobutyl-desulfoglucosinolate sulfotransferase): 4-Methylthiobutyl-desulfoglucosinolate + 3'-Phosphoadenylyl sulfate <=> Glucoerucin + Adenosine 3',5'-bisphosphate
